# (2S,2'S)-Oscillol 2,2'-di(alpha-L-fucoside)
KEGG compound C16275

[Properties]
Formula: C52H76O12
Exact mass: 892.5337
Mol weight: 893.15

[Reactions]
(2S,2'S)-Oscillol <=> (2S,2'S)-Oscillol 2,2'-di(alpha-L-fucoside) (R07845)

[Pathways]
Carotenoid biosynthesis (map00906)

[Classification]
Lipids > PR  Prenol lipids > PR01 Isoprenoids > PR0107 C40 isoprenoids (tetraterpenes)

[Cross-references]
PubChem: 47205583
LIPIDMAPS: LMPR01070457
NIKKAJI: J2.799.352D
